Organism: Homo sapiens
Source: UniProt family, family

Members (24):
DCP2, NUDT1, NUDT10, NUDT11, NUDT12, NUDT13, NUDT14, NUDT15, NUDT16, NUDT16L1, NUDT17, NUDT18, NUDT19, NUDT2, NUDT21, NUDT22, NUDT3, NUDT4, NUDT4B, NUDT5, NUDT6, NUDT7, NUDT8, NUDT9

Category: Nudix hydrolase